glyphosate degradation III

Organisms with evidence: Sinorhizobium meliloti 1021, Escherichia coli str. K-12 substr. MG1655, Arabidopsis thaliana, Saccharomyces cerevisiae, Mycoplasmoides pneumoniae M129
Source: MetaCyc

Reactions in order:
1. glyphosate + ATP => α-D-ribose-1-[N-(phosphonomethyl)glycine] 5-triphosphate + adenine (EC 2.7.8.37; RXN-17957)
   enzyme: α-D-ribose-1-[N-(phosphonomethyl)glycine]-5-triphosphate synthase [Sinorhizobium meliloti], encoded by phnI (RB1453)
2. α-D-ribose-1-[N-(phosphonomethyl)glycine] 5-triphosphate + H2O => α-D-ribose-1-[N-(phosphonomethyl)glycine] 5-phosphate + diphosphate + H+ (EC 3.6.1.63; RXN-17958)
   enzyme: α-D-ribose-1-[N-(phosphonomethyl)glycine]-5-triphosphate diphosphatase [Sinorhizobium meliloti], encoded by phnM (Q92V74)
3. S-adenosyl-L-methionine + α-D-ribose-1-[N-(phosphonomethyl)glycine] 5-phosphate + a reduced unknown electron carrier => 5-phospho-α-D-ribose 1,2-cyclic phosphate + sarcosine + 5'-deoxyadenosine + L-methionine + an oxidized unknown electron carrier (EC 4.7.1.1; RXN-17959)
   enzyme: α-D-ribose-1-[N-(phosphonomethyl)glycine]-5-phosphate C-P-lyase [Sinorhizobium meliloti], encoded by phnJ (RB1454)
4. 5-phospho-α-D-ribose 1,2-cyclic phosphate + H2O => H+ + α-D-ribose 1,5-bisphosphate (EC 3.1.4.55; RXN0-6710)
   enzyme: 5-phospho-α-D-ribosyl 1,2-cyclic phosphate phosphodiesterase [Escherichia coli], encoded by phnP (b4092); cofactors: Mn2+; located in cytosol
   enzyme: phosphoribosyl 1,2-cyclic phosphate phosphodiesterase [Sinorhizobium meliloti], encoded by duf1045 (Q92UG1)
5. α-D-ribose 1,5-bisphosphate + ATP <=> 5-phospho-α-D-ribose 1-diphosphate + ADP (EC 2.7.4.23; RXN0-1401)
   enzyme: ribose 1,5-bisphosphate phosphokinase [Sinorhizobium meliloti], encoded by phnN (Q92V75)
   enzyme: ribose 1,5-bisphosphate phosphokinase [Escherichia coli], encoded by phnN (b4094); located in cytosol
6. adenine + 5-phospho-α-D-ribose 1-diphosphate => AMP + diphosphate (EC 2.4.2.7; ADENPRIBOSYLTRAN-RXN)
   enzyme: adenine phosphoribosyltransferase [Arabidopsis thaliana], encoded by APT1 (At1g27450); located in cytosol
   enzyme: adenine phosphoribosyltransferase [Sinorhizobium meliloti], encoded by apt (R02360)
   enzyme: adenine phosphoribosyltransferase [Saccharomyces cerevisiae], encoded by APT1 (YML022W)
   enzyme: adenine phosphoribosyltransferase [Escherichia coli], encoded by apt (b0469); cofactors: Mg2+; inhibited by ppGpp, dAMP, dATP, a ribonucleoside triphosphate (competitive), ATP, AMP (competitive), diphosphate (allosteric), Mg2+ (competitive), dADP, Ca2+; located in cytosol
   enzyme: adenine phosphoribosyltransferase, gene not recorded (protein adenine-guanine phosphoribosyltransferase)
7. H2O + diphosphate => H+ + 2 phosphate (EC 3.6.1.1; INORGPYROPHOSPHAT-RXN)
   enzyme: inorganic pyrophosphatase [Escherichia coli], encoded by ppa (b4226); cofactors: Mg2+; inhibited by fluoride, Ca2+ (competitive); located in cytosol
   enzyme: inorganic pyrophosphatase [Mycoplasma pneumoniae], encoded by ppa (MPN_528); located in cytosol
   enzyme: diphosphate phosphatase [Escherichia coli], encoded by phoA (b0383); located in periplasm (sensu Gram-negative Bacteria)
   enzyme: inorganic diphosphatase [Sinorhizobium meliloti], encoded by ppa (R03087)

Genes (10): phnI, phnM, phnJ, phnP, duf1045, phnN, APT1, apt, ppa, phoA

Identifier: PWY-7807
Synonyms: glyphosate C-P lyase enzyme system
Pathway class: Glyphosate Degradation
Expected taxonomic range: Bacteria
